MetaCyc pathway: chlorogenic acid degradation

2 reactions in ModelSEED biochemistry, ordered through shared intermediates.

1. rxn02149 | Chlorogenate hydroloase | H2O + Chlorogenate => H+ + Quinate + Caffeate | EC 3.1.1.42
2. rxn19301 | chlorogenase | H2O + Chlorogenate => H+ + Quinate + CAFFEATE | EC 3.1.1.42

Classes: Aromatic Compound Degradation; Degradation/Utilization/Assimilation